Integrated metabolomic and transcriptomic analyses of the synergistic effect of polymyxin–rifampicin combination against Pseudomonas aeruginosa
Integrated metabolomic and transcriptomic analyses of the synergistic effect of polymyxin–rifampicin combination against Pseudomonas aeruginosa. Mohd Hafidz Mahamad Maifiah, et al. J Biomed Sci. 2022;29:89. PMC9618192, F6

Perturbations of central carbon metabolism by the polymyxin B/rifampicin combination. The combination significantly altered metabolite levels and gene expression associated with the TCA cycle, glycolysis, and the pentose phosphate pathway (PPP), with significantly changed metabolites at 0.25, 1, and 4 h shown in red. Differentially expressed genes (DEGs) at 1 h (either upregulated or downregulated as indicated with arrows) are shown in blue. Box plots show the upper and lower quartiles (top and bottom of box), median (line within box), and the spread of data that are not outliers (whiskers). No significantly altered metabolites or DEGs were observed at 24 h with either monotherapy or the combination. Significantly changed metabolites and DEGs were identified with > 1.0 and < − 1.0 log2FC and FDR ≤ 0.05. The figure is modified from the KEGG with reference to P. aeruginosa PAO1

Possible Homo sapiens genes, matched automatically to the figure's text: CKAP5, HT, TH
